Organisms with evidence: Arabidopsis thaliana col, Nicotiana tabacum
Source: MetaCyc

Steps:
1. L-phenylalanine => cinnamate + ammonium (EC 4.3.1.25, 4.3.1.24)
   enzyme: phenylalanine ammonia lyase [Ustilago maydis], encoded by PAL1 (UMAG_00078); cofactors: 3,5-dihydro-5-methylidene-4H-imidazol-4-one
   enzyme: phenylalanine ammonia lyase [Streptomyces maritimus], encoded by encP (Q9KHJ9); cofactors: 3,5-dihydro-5-methylidene-4H-imidazol-4-one
   enzyme: phenylalanine ammonia lyase, gene not recorded; cofactors: 3,5-dihydro-5-methylidene-4H-imidazol-4-one
   enzyme: phenylalanine ammonia-lyase [Rhodotorula glutinis], encoded by PAL (Q2VMT1); cofactors: 3,5-dihydro-5-methylidene-4H-imidazol-4-one
   enzyme: phenylalanine ammonia lyase [Arabidopsis thaliana], encoded by PAL1
2. cinnamate + oxygen + a reduced [NADPH-hemoprotein reductase] => 4-coumarate + H2O + an oxidized [NADPH-hemoprotein reductase] (EC 1.14.14.91)
   enzyme: cinnamate 4-hydroxylase [Arabidopsis thaliana], encoded by CYP73A5 (At2g30490); located in endoplasmic reticulum

Genes (4): PAL1, encP, PAL, CYP73A5

This is the pathway phenylpropanoid biosynthesis, initial reactions

Identifier: PWY1F-467
Pathway class: Cinnamate Biosynthesis
Part of: superpathway of scopolin and esculin biosynthesis
Linked pathways: 4-coumarate -> free phenylpropanoid acid biosynthesis -> phenylpropanoid biosynthesis -> flavonoid biosynthesis
Expected taxonomic range: Magnoliopsida
References: PMID 11570515, 9085571, 17204442, 7888622, 12082112, 17602252

Summary:
This pathway contains the initial reactions of the phenylpropanoid pathway, from L-phenylalanine to 4-coumarate. The phenylpropanoids form a large class of secondary metabolites in plants and comprise the phenylpropanoid esters, flavonoids, anthocyanins etc. Phenylpropanoids are also the precursors of lignin.
